Text mining of the figure suggests these Homo sapiens genes: ATF6, XBP1, CRYAB

Caption: Upon ER stress, ATF6 disassociates from GRP78 and translocates to the Golgi apparatus, where it is cleaved by proteases. Cleaved ATF6 is an active bZIP transcription factor: it translocates to the nucleus and binds to the promoters of UPR target genes, such as BIP/GRP78, CRYAB, and XBP1, and VEGF. These genes directly and indirectly regulate the angiogenic process in various ways.
Paper: The Unfolded Protein Response in Retinal Vascular Diseases: Implications and Therapeutic Potential Beyond Protein Folding. Sarah X. Zhang, et al. Prog Retin Eye Res. ;0:111-131. PMC4339403, F3
Pathway figure: Unfolded Protein Response in Retinal Vascular Diseases: Implications and Therapeutic Potential Beyond Protein Folding
